Kinetic measurements of one enzymatic reaction
Sus scrofa: D-amino-acid oxidase (EC 1.4.3.3), DAO (P00371).
  forward direction; cofactor FAD; kcat 88.1 ± 4.2 s^-1, concentration(FAD) 1e-05 M, concentration(O2) 5e-05 to 0.001 M, concentration((R)-1-Phenylethylamine) 0.005 to 0.1 M, concentration(Enzyme) 5e-08 M
  forward direction; cofactor FAD; Km((R)-1-Phenylethylamine) 0.0147 ± 0.0004 M, kcat/Km((R)-1-Phenylethylamine) 2560 ± 50 M^-1 s^-1, concentration(Enzyme) 5e-08 M, concentration((R)-1-Phenylethylamine) 0.005 to 0.05 M, kcat 37.6 ± 0.5 s^-1, concentration(O2) 0.00025 M, concentration(FAD) 1e-05 M
  forward direction; cofactor FAD; concentration(Enzyme) 5e-08 M, concentration(O2) 7.9e-05 to 0.00124 M, Km(O2) 0.00012 ± 2.2e-05 M, concentration((R)-1-Phenylethylamine) 0.1 M, kcat/Km(O2) 5.2e+05 ± 8e+04 M^-1 s^-1, kcat 61.9 ± 2.7 s^-1, concentration(FAD) 1e-05 M

Reaction: H2O + O2 + (R)-1-Phenylethylamine <-> NH3 + H2O2 + Acetophenone (SABIO-RK)
MetaNetX Reaction: MNXR172580